AD genes selected by cross metrics analysis and their relation with other diseases
Integrative computational evaluation of genetic markers for Alzheimer’s disease. Zhe Li, et al. Saudi J Biol Sci. 2018 Jul;25(5):996-1002. PMC6088103, Fig. 4

AD genes selected by cross metrics analysis and their relation with other diseases. The 21 genes that were overlap in RScore, PScore and SScore groups are highlighted in green; Gene ITGB1 that was the overlap in AScore, PScore and SScore groups and is highlighted in yellow. The network was built using the ‘network building’ module of Pathway Studio.

Candidate Homo sapiens genes, from OCR of the figure and alias matching: CCL2, PSEN1, SOD1, APP, TLR4, BDNF, TGFB1, NGF, VEGFA, TP53, GSK3B, IL6, AGER, PTGS2
